Automatic matches of the figure's words to Homo sapiens gene names (unchecked): PCSK7, CD8A, CD8B, SLC2A5, HK1, GCK, HK2, HK3, PRKAA1, PRKAA2, PRKAB1, PRKAB2, PRKAG1, PRKAG2, PRKAG3

Caption: The dual role of fructose in cancer. The relationship between fructose and cancer is complex. Fructose promotes the growth of small intestinal villi, enhancing their absorption capacity. Fructose is rapidly converted to fructose 1-phosphate by ketohexokinase (KHK), and upregulates the expression of glucose transporter 5 (GLUT5). In addition, the metabolism of fructose through the liver leads to a large increase in circulating nutrients such as lysophosphatidylcholines (LPCs). These processes indirectly provide appropriate substrates for central carbon metabolism during tumor proliferation, and fructose also inhibits the polarization of tumor-associated macrophages, further promoting tumor growth. Because of the special metabolic process of fructose, fructose enhances tumor metabolism through glycolysis, the serine synthesis pathway, polyol pathway and so on. fructose also enhances the function of mitochondria through the AMP-activated protein kinase (AMPK) after absorbed by tumor cells, and enhances fatty acid synthesis by up-regulating the expression of glucose transporter 5 (GLUT5). These processes will directly promote tumor growth. On the contrary, fructose can induce adipocytes to secrete leptin, which can act on CD8+ T cells and enhance the anti-tumor activity of CD8+ T cells
Paper: Fructose metabolism and its roles in metabolic diseases, inflammatory diseases, and cancer. Zhenhong Li, et al. Mol Biomed. 2025 Dec;6(NA). PMC12185857, F4
Pathway figure: Dual role of fructose in cancer
